Transcription factor: ZNF267 (zinc finger protein 267)
Species: Homo sapiens
Database: CollecTRI
Content: signed transcription factor to target gene interactions collected from curated and text-mined resources

Repressed targets (1):
- MMP10 (matrix metallopeptidase 10): DoRothEA-A, ExTRI, HTRI, SIGNOR, TRRUST; PMID 16054593
